Olive Oil
Rattus norvegicus, Comparative Toxicogenomics Database, MeSH D000069463

Olive Oil results in decreased expression of mRNA:
- Crat, Hmgcs1, Irs1 (PMID 33217375)
- Lepr (PMID 23038630)

Olive Oil results in increased expression of mRNA:
- Ppard, Ppargc1a (PMID 25246140)
- Hk2 (PMID 24450870)

Olive Oil results in decreased expression of protein:
- Bcl2, Ptgs2 (PMID 15309441)

Olive Oil results in increased activity of protein:
- Casp3 (PMID 15309441)
- Timp1 (PMID 25246140)

Olive Oil results in decreased activity of protein:
- Mmp2, Mmp9 (PMID 25246140)

Olive Oil results in decreased secretion of protein:
- Lep (PMID 23038630)

Olive Oil results in increased expression of protein:
- Lep (PMID 33217375)

Interactions in context:
- Olive Oil analog inhibits the reaction [Carbon Tetrachloride results in increased expression of ACTA2 mRNA] (PMID 25303780)
- [Olive Oil analog co-treated with Carbon Tetrachloride] affects the expression of ACTB protein (PMID 25303780)
- [Olive Oil co-treated with Ozone] results in increased expression of AKT1 mRNA (PMID 33217375)
- [Olive Oil analog co-treated with Carbon Tetrachloride] affects the expression of ALDH6A1 protein (PMID 25303780)
- [Olive Oil analog co-treated with Carbon Tetrachloride] affects the expression of ATP5F1A protein (PMID 25303780)
- [Olive Oil co-treated with Sulindac] results in decreased expression of BCL2 protein (PMID 15309441)
- Olive Oil inhibits the reaction [1,2-Dimethylhydrazine results in increased expression of BCL2 protein] (PMID 15309441)
- [Olive Oil analog co-treated with Carbon Tetrachloride] affects the expression of CABP1 protein (PMID 25303780)
- [Olive Oil analog co-treated with Carbon Tetrachloride] affects the expression of CCT4 protein (PMID 25303780)
- [Olive Oil analog co-treated with Carbon Tetrachloride] affects the expression of COQ9 protein (PMID 25303780)
- [Olive Oil co-treated with Dietary Fats] results in increased expression of CPT1A mRNA (PMID 24450870)
- Ozone inhibits the reaction [Olive Oil results in decreased expression of CRAT mRNA] (PMID 33217375)
- Olive Oil inhibits the reaction [Dietary Fats results in decreased expression of FASN mRNA] (PMID 24450870)
- [Olive Oil analog co-treated with Carbon Tetrachloride] affects the expression of FGB protein (PMID 25303780)
- [Olive Oil co-treated with Dietary Fats] results in increased expression of FGF21 mRNA (PMID 24450870)
- [Olive Oil co-treated with Dietary Fats] results in increased expression of GCK mRNA (PMID 24450870)
- [Olive Oil analog co-treated with Carbon Tetrachloride] affects the expression of GLYCTK protein (PMID 25303780)
- [Olive Oil analog co-treated with Carbon Tetrachloride] affects the expression of HNRNPF protein (PMID 25303780)
- Olive Oil inhibits the reaction [Dietary Fats results in decreased expression of INSR mRNA] (PMID 24450870)
- [Olive Oil co-treated with Dietary Fats] results in increased secretion of LEP protein (PMID 23038630)
- [Olive Oil co-treated with Ozone] results in increased expression of LIPE mRNA (PMID 33217375)
- [Olive Oil analog co-treated with Carbon Tetrachloride] affects the expression of MAPRE1 protein (PMID 25303780)
- [Olive Oil analog co-treated with Carbon Tetrachloride] affects the expression of ME1 protein (PMID 25303780)
- Olive Oil inhibits the reaction [Streptozocin results in increased activity of MMP2 protein] (PMID 25246140)
- Olive Oil inhibits the reaction [Streptozocin results in increased activity of MMP9 protein] (PMID 25246140)
- [Olive Oil co-treated with Ozone] results in decreased expression of MTOR mRNA (PMID 33217375)
- [Olive Oil analog co-treated with Carbon Tetrachloride] affects the expression of PAH protein (PMID 25303780)
- [Olive Oil co-treated with Dietary Fats] results in increased expression of PDK4 mRNA (PMID 24450870)
- [Olive Oil co-treated with Ozone] results in increased expression of PDK4 mRNA (PMID 33217375)
- [Olive Oil analog co-treated with Carbon Tetrachloride] affects the expression of PHPT1 protein (PMID 25303780)
- Olive Oil inhibits the reaction [Streptozocin results in decreased expression of PPARD mRNA] (PMID 25246140)
- Olive Oil inhibits the reaction [Streptozocin results in decreased expression of PPARG mRNA] (PMID 25246140)
- Olive Oil inhibits the reaction [Streptozocin results in decreased expression of PPARGC1A mRNA] (PMID 25246140)
- [Olive Oil analog co-treated with Carbon Tetrachloride] results in increased expression of PRDX1 protein (PMID 25303780)
- [Olive Oil analog co-treated with Carbon Tetrachloride] affects the expression of PRKAR1A protein (PMID 25303780)
- [Olive Oil co-treated with Sulindac] results in decreased expression of PTGS2 protein (PMID 15309441)
- [Olive Oil co-treated with Ozone] results in decreased expression of RETN mRNA (PMID 33217375)
- [Olive Oil co-treated with Dietary Fats] results in increased expression of SREBF1 mRNA (PMID 24450870)
- Olive Oil promotes the reaction [Streptozocin results in increased activity of TIMP1 protein] (PMID 25246140)
- Olive Oil promotes the reaction [Streptozocin results in increased activity of TIMP2 protein] (PMID 25246140)
- [Olive Oil analog co-treated with Carbon Tetrachloride] affects the expression of TKT protein (PMID 25303780)
- [Olive Oil analog co-treated with Carbon Tetrachloride] affects the expression of TST protein (PMID 25303780)
- [Olive Oil analog co-treated with Carbon Tetrachloride] affects the expression of TXNDC12 protein (PMID 25303780)
- [Olive Oil analog co-treated with Carbon Tetrachloride] affects the expression of VCP protein (PMID 25303780)
- Olive Oil inhibits the reaction [Indomethacin results in increased activity of XDH protein] (PMID 12498302)

Effects on cell and tissue processes:
- Olive Oil inhibits the reaction [[Ozone affects amino acid biosynthetic process] which results in increased abundance of Amino Acids, Branched-Chain], in Serum (PMID 33217375)
- Olive Oil affects cholesterol metabolic process, in Serum (PMID 33217375)
- [Olive Oil affects cholesterol metabolic process] which results in decreased abundance of Cholesterol, LDL, in Serum (PMID 33217375)
- [Olive Oil affects cholesterol metabolic process] which results in increased abundance of Cholesterol, in Serum (PMID 33217375)
- [Ozone co-treated with Olive Oil] affects cholesterol metabolic process, in Serum (PMID 33217375)
- [[Ozone co-treated with Olive Oil] affects cholesterol metabolic process] which results in decreased abundance of Cholesterol, HDL, in Serum (PMID 33217375)
- Ozone inhibits the reaction [[Olive Oil affects cholesterol metabolic process] which results in decreased abundance of Cholesterol, LDL], in Serum (PMID 33217375)
- Ozone promotes the reaction [[Olive Oil affects cholesterol metabolic process] which results in increased abundance of Cholesterol], in Serum (PMID 33217375)
- Olive Oil affects fatty acid metabolic process, in Serum (PMID 33217375)
- [Olive Oil affects fatty acid metabolic process] which results in increased abundance of Fatty Acids, in Serum (PMID 33217375)
- [Olive Oil affects fatty acid metabolic process] which results in increased abundance of Fatty Acids, Omega-6, in Serum (PMID 33217375)
- Olive Oil affects feeding behavior (PMID 23038630, 33217375)
- Olive Oil analog inhibits the reaction [Carbon Tetrachloride results in increased lipid catabolic process], in Liver (PMID 25303780)
- Olive Oil results in increased lipid droplet formation, in Liver (PMID 33217375)
- Olive Oil results in increased positive regulation of adipose tissue development, in Subcutaneous Fat (PMID 24450870)
- [Olive Oil co-treated with Dietary Fats] results in increased positive regulation of multicellular organism growth (PMID 23038630)
- Olive Oil results in decreased positive regulation of multicellular organism growth (PMID 23038630)
- Olive Oil affects triglyceride metabolic process, in Serum (PMID 33217375)
- [Olive Oil affects triglyceride metabolic process] which results in increased abundance of Triglycerides, in Serum (PMID 33217375)
